# HTR5A
Organism: Homo sapiens
Protein name: 5-hydroxytryptamine receptor 5A

Ligands in cell-cell communication lists:
TPH1 (Tryptophan 5-hydroxylase 1): listed by CellTalkDB, HPMR (via LIANA), LIANA consensus, LRdb, NicheNet v1, NicheNet v2, OmniPath ligrecextra, iTALK; stimulation; PMID 32196115, 10953292
DDC (Aromatic-L-amino-acid decarboxylase): listed by OmniPath ligrecextra, Pavlicev 2017
Serotonin: listed by MEBOCOST, MetaLinksDB; metabolite receptor; metabolite activation; metabolite binding; score 973
(-)-Morphine: listed by MetaLinksDB; metabolite binding; score 382
2-Arachidonyl Glycerol ether: listed by MetaLinksDB; metabolite binding; score 205
5-HT (made or released through TPH1+SLC18A1): listed by CellPhoneDB v5; Signaling by Serotonin; ligand-receptor
5-HT (made or released through TPH1+SLC18A2): listed by CellPhoneDB v5; Signaling by Serotonin; ligand-receptor
5-HT (made or released through TPH1+SLC6A4): listed by CellPhoneDB v5; Signaling by Serotonin; ligand-receptor
5-HT (made or released through TPH2+SLC18A1): listed by CellPhoneDB v5; Signaling by Serotonin; ligand-receptor
5-HT (made or released through TPH2+SLC18A2): listed by CellPhoneDB v5; Signaling by Serotonin; ligand-receptor
5-HT (made or released through TPH2+SLC6A4): listed by CellPhoneDB v5; Signaling by Serotonin; ligand-receptor
5-HT-DOPA (made or released through DDC): listed by CellChatDB v2; SerotoninDopamin signalling; non-protein signaling
5HT (made or released through TPH1+TPH2+DDC+SLC18A1+SLC18A2): listed by NeuronChatDB; Neurotransmitter
AGT (Angiotensinogen): listed by NicheNet v1; predicted
ANXA1 (Annexin A1): listed by NicheNet v1; predicted
APLN (Apelin): listed by NicheNet v1; predicted
APP (Amyloid-beta precursor protein): listed by NicheNet v1; predicted
Acetaldehyde: listed by MetaLinksDB; metabolite binding; score 322
Acetylcholine: listed by MetaLinksDB; metabolite activation; score 928
Adenosine: listed by MetaLinksDB; metabolite binding; score 921
Alfentanil: listed by MetaLinksDB; metabolite binding; score 273
Amitriptyline: listed by MetaLinksDB; metabolite binding; score 286
Amoxapine: listed by MetaLinksDB; metabolite binding; score 289
Amphetamine: listed by MetaLinksDB; metabolite binding; score 275
Anandamide: listed by MetaLinksDB; metabolite binding; score 211
C3 (Complement C3): listed by NicheNet v1; predicted
C5 (Complement C5): listed by NicheNet v1; predicted
CCL19 (C-C motif chemokine 19): listed by NicheNet v1; predicted
CCL20 (C-C motif chemokine 20): listed by NicheNet v1; predicted
CCL21 (C-C motif chemokine 21): listed by NicheNet v1; predicted
CCL25 (C-C motif chemokine 25): listed by NicheNet v1; predicted
CCL27 (C-C motif chemokine 27): listed by NicheNet v1; predicted
CCL28 (C-C motif chemokine 28): listed by NicheNet v1; predicted
CCL5 (C-C motif chemokine 5): listed by NicheNet v1; predicted
CORT (Cortistatin): listed by NicheNet v1; predicted
CXCL10 (C-X-C motif chemokine 10): listed by NicheNet v1; predicted
CXCL11 (C-X-C motif chemokine 11): listed by NicheNet v1; predicted
CXCL12 (Stromal cell-derived factor 1): listed by NicheNet v1; predicted
CXCL13 (C-X-C motif chemokine 13): listed by NicheNet v1; predicted
CXCL16 (C-X-C motif chemokine 16): listed by NicheNet v1; predicted
CXCL2 (C-X-C motif chemokine 2): listed by NicheNet v1; predicted
CXCL3 (C-X-C motif chemokine 3): listed by NicheNet v1; predicted
CXCL5 (C-X-C motif chemokine 5): listed by NicheNet v1; predicted
CXCL6 (C-X-C motif chemokine 6): listed by NicheNet v1; predicted
CXCL9 (C-X-C motif chemokine 9): listed by NicheNet v1; predicted
Carvedilol: listed by MetaLinksDB; metabolite binding; score 274
Chlorpromazine: listed by MetaLinksDB; metabolite binding; score 608
Ciprofloxacin: listed by MetaLinksDB; metabolite binding; score 282
Clenbuterol: listed by MetaLinksDB; metabolite binding; score 276
Cyclohexylamine: listed by MetaLinksDB; metabolite binding; score 307
D-Mannose: listed by MetaLinksDB; metabolite binding; score 322
Desipramine: listed by MetaLinksDB; metabolite binding; score 336
Dopamine: listed by MetaLinksDB; metabolite activation; metabolite binding; score 934
GAL (Galanin peptides): listed by NicheNet v1; predicted
Glycine: listed by MetaLinksDB; metabolite binding; score 283
HEBP1 (Heme-binding protein 1): listed by NicheNet v1; predicted
Histamine: listed by MetaLinksDB; metabolite binding; score 935; metabolite activation
INSL5 (Insulin-like peptide INSL5): listed by NicheNet v1; predicted
KNG1 (Kininogen-1): listed by NicheNet v1; predicted
MG(0:0/20:4(5Z,8Z,11Z,14Z)/0:0): listed by MetaLinksDB; metabolite binding; score 910
NMS (Neuromedin-S): listed by NicheNet v1; predicted
NMU (Neuromedin-U): listed by NicheNet v1; predicted
NPB (Neuropeptide B): listed by NicheNet v1; predicted
NPW (Neuropeptide W): listed by NicheNet v1; predicted
NPY (Pro-neuropeptide Y): listed by NicheNet v1; predicted
Norepinephrine: listed by MetaLinksDB; metabolite binding; score 929
Nortriptyline: listed by MetaLinksDB; metabolite binding; score 286
Oxymetazoline: listed by MetaLinksDB; metabolite binding; score 270
PA(16:0/16:0): listed by MetaLinksDB; metabolite binding; score 322
PDYN (Proenkephalin-B): listed by NicheNet v1; predicted
PE(16:0/16:0): listed by MetaLinksDB; metabolite binding; score 322
PENK (Proenkephalin-A): listed by NicheNet v1; predicted
PF4 (Platelet factor 4): listed by NicheNet v1; predicted
PMCH (Pro-MCH): listed by NicheNet v1; predicted
PNOC (Prepronociceptin): listed by NicheNet v1; predicted
POMC (Pro-opiomelanocortin): listed by NicheNet v1; predicted
PPBP (Platelet basic protein): listed by NicheNet v1; predicted
PPY (Pancreatic polypeptide prohormone): listed by NicheNet v1; predicted
PYY (Peptide YY): listed by NicheNet v1; predicted
Palmitic acid: listed by MetaLinksDB; metabolite binding; score 467; metabolite activation
Polyoxyethylene 40 monostearate: listed by MetaLinksDB; metabolite binding; score 287
Prazosin: listed by MetaLinksDB; metabolite binding; score 366
Prostaglandin E1: listed by MetaLinksDB; metabolite binding; score 271
Prostaglandin E2: listed by MetaLinksDB; metabolite binding; score 928
RLN3 (Relaxin-3): listed by NicheNet v1; predicted
Retinal: listed by MetaLinksDB; metabolite binding; score 322
SAA1 (Serum amyloid A-1 protein): listed by NicheNet v1; predicted
SLC18A1+TPH1: listed by OmniPath ligrecextra; PMID 23328530
SLC18A1+TPH2: listed by OmniPath ligrecextra; PMID 23328530
SLC18A2+TPH1: listed by OmniPath ligrecextra; PMID 23328530
SLC18A2+TPH2: listed by OmniPath ligrecextra; PMID 23328530
SLC6A4+TPH1: listed by OmniPath ligrecextra; PMID 23328530
SLC6A4+TPH2: listed by OmniPath ligrecextra; PMID 23328530
SST (Somatostatin): listed by NicheNet v1; predicted
SerotoninDopamin (made or released through DDC): listed by CellPhoneDB v5; Signaling by Serotonin/Dopamine; ligand-receptor
TPH1+SLC18A1: listed by CellChatDB v2; 5-HT signalling; non-protein signaling; PMID 23328530
TPH1+SLC18A2: listed by CellChatDB v2; 5-HT signalling; non-protein signaling; PMID 23328530
TPH1+SLC6A4: listed by CellChatDB v2; 5-HT signalling; non-protein signaling; PMID 23328530
TPH2+SLC18A1: listed by CellChatDB v2; 5-HT signalling; non-protein signaling; PMID 23328530
TPH2+SLC18A2: listed by CellChatDB v2; 5-HT signalling; non-protein signaling; PMID 23328530
TPH2+SLC6A4: listed by CellChatDB v2; 5-HT signalling; non-protein signaling; PMID 23328530
Tamsulosin: listed by MetaLinksDB; metabolite binding; score 325
Thioproperazine: listed by MetaLinksDB; metabolite binding; score 275
Thymidine: listed by MetaLinksDB; metabolite binding; score 205
Trazodone: listed by MetaLinksDB; metabolite binding; score 209
Trehalose: listed by MetaLinksDB; metabolite binding; score 322
Valsartan: listed by MetaLinksDB; metabolite binding; score 417; metabolite activation
beta-Ionone: listed by MetaLinksDB; metabolite binding; score 322